L-methionine biosynthesis via salvage pathway in Haemophilus ducreyi (strain 35000HP / ATCC 700724)

Class: Amino-acid biosynthesis

Sub-pathway: S-methyl-5-thio-alpha-D-ribose 1-phosphate from S-methyl-5'-thioadenosine (hydrolase route)
Step 1 of 2: 5'-methylthioadenosine/S-adenosylhomocysteine nucleosidase, gene mtnN (HD_1898), UniProt Q7VKK0, EC 3.2.2.9
  S-adenosyl-L-homocysteine + H2O = S-(5-deoxy-D-ribos-5-yl)-L-homocysteine + adenine [RHEA:17805]
  S-methyl-5'-thioadenosine + H2O = 5-(methylsulfanyl)-D-ribose + adenine [RHEA:13617]
  5'-deoxyadenosine + H2O => 5-deoxy-D-ribose + adenine [RHEA:29859]
  Evidence for the pathway: by sequence model
